# L-glutamine---4-(methylsulfanyl)-2-oxobutanoate aminotransferase
KEGG ortholog K23977
Symbol: GTK
EC: 2.6.1.117

Reactions catalysed:
  L-Glutamine + 4-Methylthio-2-oxobutanoic acid <=> 2-Oxoglutaramate + L-Methionine (R12507)

Pathways:
  Cysteine and methionine metabolism (map00270)
  Metabolic pathways (map01100)

Modules:
  Methionine salvage pathway (M00034)

Functional classification:
  Enzymes > 2. Transferases > 2.6  Transferring nitrogenous groups > 2.6.1  Transaminases > 2.6.1.117  L-glutamine---4-(methylsulfanyl)-2-oxobutanoate aminotransferase

Genes in model organisms:
  Arabidopsis thaliana (thale cress): AT1G77670
  Oryza sativa japonica (Japanese rice): 4347242

References:
  Ellens KW et al. Evidence that glutamine transaminase and omega-amidase potentially act in tandem to close the methionine salvage cycle in bacteria and plants. Phytochemistry 113:160-9 (2015) doi:10.1016/j.phytochem.2014.04.012
